MNXR141626: sucrose synthase

Reaction: UDP + alpha-D-Glucopyranosyl-alpha-D-xylulofuranoside = UDP-alpha-D-glucose + D-xylulose
Not balanced or not checked.
Compounds:
- UDP (MNXM1102128; chebi:58223), C9H11N2O12P2, charge -3, SMILES O=C1C=CN([C@@H]2O[C@H](COP(=O)([O-])OP(=O)([O-])[O-])[C@@H](O)[C@H]2O)C(=O)N1
- alpha-D-Glucopyranosyl-alpha-D-xylulofuranoside (MNXM166955; sabiorkM:29341)
- UDP-alpha-D-glucose (MNXM1364019; chebi:58885), C15H22N2O17P2, charge -2, SMILES O=C1C=CN([C@@H]2O[C@H](COP(=O)([O-])OP(=O)([O-])O[C@H]3O[C@H](CO)[C@@H](O)[C@H](O)[C@H]3O)[C@@H](O)[C@H]2O)C(=O)N1
- D-xylulose (MNXM1371292; chebi:17140), C5H10O5, charge 0, SMILES O=C(CO)[C@@H](O)[C@H](O)CO
EC numbers: 2.4.1.13 (sucrose synthase)

The same reaction in each source database:
- SABIO-RK 13765: UDP-D-glucose + D-Xylulose = UDP + alpha-D-Glucopyranosyl-alpha-D-xylulofuranoside
